L-arginine degradation via AST pathway in Burkholderia cenocepacia (strain ATCC BAA-245 / DSM 16553 / LMG 16656 / NCTC 13227 / J2315 / CF5610) (Burkholderia cepacia (strain J2315))

Class: Amino-acid degradation

Sub-pathway: L-glutamate and succinate from L-arginine
Step 2 of 5: N-succinylarginine dihydrolase, gene astB (BceJ2315_10470), UniProt B4ECZ9, EC 3.5.3.23
  N(2)-succinyl-L-arginine + 2 H2O + 2 H(+) = N(2)-succinyl-L-ornithine + 2 NH4(+) + CO2 [RHEA:19533]
  Evidence for the pathway: by sequence model
Step 4 of 5: N-succinylglutamate 5-semialdehyde dehydrogenase, gene astD (BceJ2315_10460), UniProt B4ECZ8, EC 1.2.1.71
  N-succinyl-L-glutamate 5-semialdehyde + NAD(+) + H2O = N-succinyl-L-glutamate + NADH + 2 H(+) [RHEA:10812]
  Function: Catalyzes the NAD-dependent reduction of succinylglutamate semialdehyde into succinylglutamate.
  Evidence for the pathway: by sequence model
Step 5 of 5: Succinylglutamate desuccinylase, gene astE (BceJ2315_10480), UniProt B4ED00, EC 3.5.1.96
  N-succinyl-L-glutamate + H2O = L-glutamate + succinate [RHEA:15169]
  Cofactors: Zn(2+)
  Function: Transforms N(2)-succinylglutamate into succinate and glutamate.
  Evidence for the pathway: by sequence model
